S-adenosylmethioninamine biosynthesis in Escherichia coli O157:H7 (strain EC4115 / EHEC)

Class: Amine and polyamine biosynthesis

Sub-pathway: S-adenosylmethioninamine from S-adenosyl-L-methionine
Step 1 of 1: S-adenosylmethionine decarboxylase proenzyme, gene speD (ECH74115_0127), UniProt B5YZF5, EC 4.1.1.50
  S-adenosyl-L-methionine + H(+) = S-adenosyl 3-(methylsulfanyl)propylamine + CO2 [RHEA:15981]
  Cofactors: pyruvate
  Function: Catalyzes the decarboxylation of S-adenosylmethionine to S-adenosylmethioninamine (dcAdoMet), the propylamine donor required for the synthesis of the polyamines spermine and spermidine from the diamine putrescine.
  Evidence for the pathway: by sequence model
